Organism: Homo sapiens
Source: DisGeNet, disease

Members (5):
1. ABAT, ATXN7, CHRNB2, PMP22, TTPA

Category: Reflex, Knee, Abnormal